Pathway figure: The Krebs cycle
Paper: Coupling Krebs cycle metabolites to signalling in immunity and cancer. Dylan G. Ryan, et al. Nat Metab. 2019 Jan;1:16-33. PMC6485344, F1
Automatic matches of the figure's words to Homo sapiens gene names (unchecked): CS, ACO2, FH, OGDH
Automatic matches of the figure's words to Mus musculus gene names (unchecked): Cs, Aco2, fh, Ogdh, Os

Caption: The Krebs cycle is a metabolic pathway operating in the mitochondrial matrix of all aerobic organisms. Breakdown of nutrients, such as glucose, generates acetyl-CoA which can then be funnelled into this pathway. For a full cycle to be completed, a series of 10 enzymatic reactions are required. These reactions are catalysed by the mitochondrial enzymes citrate synthase (CS), isocitrate dehydrogenase (IDH), aconitase (ACO2), α-ketoglutarate dehydrogenase (OGDH), succinyl-CoA synthetase, succinate dehydrogenase (SDH), fumarase (FH) and malate dehydrogenase (MDH). The primary function of the TCA cycle is to generate reducing equivalents, such as NADH and FADH2 (produced by SDH). NADH and FADH2 can then transfer electrons to the ETC to drive oxidative phosphorylation (OXPHOS) and the production of the high energy nucleoside triphosphate, ATP, via ATP synthase.
